DGK6, diacylglycerol kinase 6 (Arabidopsis thaliana)

Lipid-related gene in the LIPID MAPS Proteome Database (LMP010133). Gene ID 828928. UniProt F4JKI3.

Synonyms: AT4G28120; ATDGK6; DGK6; diacylglycerol kinase 6; F26K10.10; F26K10_10
Alternate names: diacylglycerol kinase 6
EC Number: 2.7.1.107
Catalytic Activity: ATP + 1,2-diacyl-sn-glycerol = ADP + 1,2- diacyl-sn-glycerol 3-phosphate.
Function: Phosphorylates the second messenger diacylglycerol (DAG) to generate phosphatidic acid (PA), another important signaling molecule. PA is required for plant development and responses to abiotic stress and pathogen attack. May be involved in the accumulation of PA during cold stress. {ECO:0000269 PubMed:23346092}.
Similarity: Belongs to the eukaryotic diacylglycerol kinase family. {ECO:0000305}.
Similarity: Contains 1 DAGKc domain. {ECO:0000255 PROSITE- ProRule:PRU00783}.
Subunit: Monomer. {ECO:0000250}.
KEGG pathways: Glycerolipid metabolism; Glycerophospholipid metabolism; Metabolic pathways; Phosphatidylinositol signaling system
GO function: ATP binding (IEA); diacylglycerol kinase activity (IEA); NAD+ kinase activity (IEA)
GO process: defense response (IEA); protein kinase C-activating G-protein coupled receptor signaling pathway (IEA)
GO component: chloroplast (IDA)
Domains: ATP-NAD kinase-like domain; Diacylglycerol kinase, accessory domain; Diacylglycerol kinase, catalytic domain